Type: complex
Organism: Homo sapiens

Curated causal relations that act on it:
CTDSPL2 (CTD small phosphatase-like protein 2) stabilizes [this complex] by dephosphorylation.
  Evidence (PMID 35021089; Homo sapiens, HEK-293T cell): Through mass spectrometry analysis of affinity-purified complexes, we identify the kinase paralogs STK35 and PDIK1L as binding partners and substrates of the SCP4 phosphatase domain. We show that STK35 and PDIK1L function catalytically and redundantly in the same pathway as SCP4 to maintain AML proliferation and to support amino acid biosynthesis and transport.We provide evidence that SCP4 regulates [this complex] through two distinct mechanisms: catalytic removal of inhibitory phosphorylation and by promoting kinase stability.

PDIK1L (Serine/threonine-protein kinase PDIK1L) is a component of [this complex].
  Evidence (PMID 35021089; Homo sapiens, HEK-293T cell): Through mass spectrometry analysis of affinity-purified complexes, we identify the kinase paralogs STK35 and PDIK1L as binding partners and substrates of the SCP4 phosphatase domain. We show that STK35 and PDIK1L function catalytically and redundantly in the same pathway as SCP4 to maintain AML proliferation and to support amino acid biosynthesis and transport.

STK35 (Serine/threonine-protein kinase 35) is a component of [this complex].
  Evidence (PMID 35021089; Homo sapiens, HEK-293T cell): Through mass spectrometry analysis of affinity-purified complexes, we identify the kinase paralogs STK35 and PDIK1L as binding partners and substrates of the SCP4 phosphatase domain. We show that STK35 and PDIK1L function catalytically and redundantly in the same pathway as SCP4 to maintain AML proliferation and to support amino acid biosynthesis and transport.

Regulated entity: STK35/PDIK1L
Identifier: SIGNOR-C552
Members: PDIK1L, STK35